Regulon: AcnR regulon
Species: Mycobacterium marinum M
Database: RegPrecise 3
Biological process: Tricarboxylic acid cycle
Effector: Citrate
Regulator family: TetR
Regulator locus tag: MMAR_2281
Regulog: AcnR - Mycobacteriaceae
Regulator type: Transcription factor
Size: 2 genes in 1 operons
Method: comparative genomics reconstruction; positions are relative to the first gene's start codon

Regulated operons:
- acnA-acnR. Site: CAGGACAAGCGTACTG at -109 (score 5.8). Genes: acnA (MMAR_2282): Aconitate hydratase (EC 4.2.1.3); acnR (MMAR_2281): Aconitase gene transcriptional regulator AcnR, TetR family.
